Regulated entity: LPAR6
Type: protein
Organism: Homo sapiens
Identifier: P43657
Protein name: Lysophosphatidic acid receptor 6

Curated causal relations that act on it:
1. lysophosphatidic acid (small molecule) up-regulates the activity of LPAR6 by chemical activation.
  Evidence (PMID 31160049; Homo sapiens, HEK-293A cell; Ligand-GPCR dataset): Here we systematically quantified ligand-induced interactions between 148 GPCRs and all 11 unique G alpha subunit C-termini. For each receptor, we probed chimeric G alpha subunit activation via a transforming growth factor-alpha (TGF alpha) shedding response in HEK293 cells lacking endogenous Gq/11- and G12/13- signaling.   We defined positive coupling if any member of the subfamily scored LogRAi ≥ -1 and negative coupling if all of the members scored LogRAi < -1 (Figure 3A-B). ROC analysis gives AUC = 0.78 (Figure S4A) when considering high-confidence known coupling data and suggested a threshold of LogRAi ≥ -1.0 for defining true couplings.   The score associated to this interaction has a LogRAi ≥ -1.0.